Kcnq3 (MGI:MGI:1336181)
GO-CAM causal activity model. Organism: Mus musculus.

Annotated activities:
- Kcnq3 has calmodulin binding; input Kcnq3 [physical interaction: PMID 12223552]
- Kcnq3 acts causally upstream of or within membrane hyperpolarization [mutant phenotype: PMID 19060215]
- Kcnq3 acts causally upstream of or within potassium ion transmembrane transport (occurs in pyramidal neuron; occurs in hippocampus CA1) [mutant phenotype: PMID 19060215]
- Kcnq3 has potassium channel activity; occurs in hippocampus CA1; occurs in pyramidal neuron [mutant phenotype: PMID 19060215]
- Kcnq3 has voltage-gated monoatomic ion channel activity [genetic interaction: PMID 12223552]
Other statements:
- Kcnq3 (located in cell surface) [direct assay: PMID 12223552]
- Kcnq3 (part of voltage-gated potassium channel complex) [genetic interaction: PMID 12223552]